MARCKSL1 (Homo sapiens): relations recorded in PhosphoSitePlus

MARCKSL1 has its phosphorylation controlled by ATR [PMID 17525332, 18077418, 19690332, 21712546, 21983960, 23186163 and 4 more].